A mathematical model


Rules and equations
- d(v)/dt = (-(gl * (v - el) + gk * n^4 * (v - ek) + gna * minf^3 * h * (v - ena))) / cm + i / cm + z
- d(n)/dt = (ninf - n) / ntau
- d(z)/dt = (-z) / tau + nsig * sqrt(2 / tau) * nz
- ntau = cbase + camp * exp((-(vmax - v)^2) / sig^2)
- ninf = 1 / (1 + exp((nvh - v) / nk))
- minf = 1 / (1 + exp((mvh - v) / mk))
- h = 0.89 - 1.1 * n
- t = time

Functions
- max(x, y) = {x if x > y; otherwise y}
- min(x, y) = {x if x < y; otherwise y}
- heav(x) = {0 if x < 0; 0.5 if x = 0; 1 if x > 0; otherwise 0}
- mod(x, y) = {x - y * ceiling(x / y) if x < 0 xor y < 0; otherwise x - y * floor(x / y)}

Parameters
nz = 0; tau = 1; i = 0; mvh = -40; mk = 7; nvh = -45; nk = 15; gna = 50; gk = 36; gl = 5; ena = 50; ek = -77
el = -54; cm = 1; nsig = 0; cbase = 3; camp = 50; vmax = -50; sig = 1; v = -65; n = 0.3; z = 0

This is hh2TypeAnoiseTau.ode (SBML model, repository matthiaskoenig/sbmlutils).



XPP model
This model was converted from XPP ode format to SBML using sbmlutils-0.1.5a6.
# Simplified 2D HH model # formatted for use with XPPAUT
# Parameters as in the model of Figure 8, Lundstrom et al, J Comp Neurosci # Note: the z variable introduces stimulus noise and must be removed for bifurcation analysis
wiener nz v' = -(Gl*(v - El) + Gk*n^4*(v - Ek) + Gna*minf^3*h*(v - Ena))/cm + i/cm + z n' = (ninf - n) / ntau z'=-z/tau + nsig*sqrt(2/tau)*nz par tau=1
par i=0, mVh=-40,mk=7,nVh=-45,nk=15, Gna=50,Gk=36,Gl=5,Ena=50,Ek=-77,El=-54,cm=1 par nsig=0
par Cbase=3,Camp=50,Vmax=-50,sig=1
ntau = Cbase + Camp*exp(-(Vmax - V)^2/sig^2) ninf = 1.0 / (1+exp( (nVh - v)/nk) ) minf = 1.0 / (1+exp( (mVh - v)/mk) ) h = .89 - 1.1*n
init v=-65,n=0.3
@ meth=euler,total=20ee0,dt=.005,nout=50
This file has been produced by sbmlutils.
Copyright © 2017 Matthias Koenig
Redistribution and use of any part of this model, with or without modification, are permitted provided that the following conditions are met:
Redistributions of this SBML file must retain the above copyright notice, this list of conditions and the following disclaimer.
Redistributions in a different form must reproduce the above copyright notice, this list of conditions and the following disclaimer in the documentation and/or other materials provided with the distribution.